Itpka, inositol 1,4,5-trisphosphate 3-kinase A (Mus musculus)
============================================================

Lipid-related gene in the LIPID MAPS Proteome Database (LMP000309). Gene ID 228550. UniProt Q8R071.

Synonyms: -
Alternate names: inositol-trisphosphate 3-kinase A; IP3K A; IP3-kinase A; IP3 3-kinase A; insP 3-kinase A
Map Location: 2 E5 2
EC Number: 2.7.1.127
Catalytic Activity: ATP + 1D-myo-inositol 1,4,5-trisphosphate = ADP + 1D-myo-inositol 1,3,4,5-tetrakisphosphate.
Enzyme Regulation: IP3K is activated by calmodulin. {ECO:0000250}.
Similarity: Belongs to the inositol phosphokinase (IPK) family. {ECO:0000305}.
KEGG pathways: Calcium signaling pathway; Inositol phosphate metabolism
Reactome pathways: Synthesis of IP3 and IP4 in the cytosol
GO function: ATP binding (IEA); calmodulin-dependent protein kinase activity (IEA); inositol-1,4,5-trisphosphate 3-kinase activity (IEA)
GO process: actin cytoskeleton organization (IEA); dendritic spine maintenance (IEA); inositol metabolic process (IMP); positive regulation of dendritic spine morphogenesis (IEA); regulation of synaptic plasticity (IMP)
GO component: dendritic spine (IEA)
Domains: Inositol polyphosphate kinase